# 3,4-Dihydroxy-L-phenylalanine + NADPH + Oxygen + H+ <=> 2-Carboxy-2,3-dihydro-5,6-dihydroxyindole + NADP+ + 2 H2O
KEGG reaction R13032

[Equation]
3,4-Dihydroxy-L-phenylalanine + NADPH + Oxygen + H+ <=> 2-Carboxy-2,3-dihydro-5,6-dihydroxyindole + NADP+ + 2 H2O

[Compounds]
* H2O (C00001, H2O)
* NADPH (C00005, C21H30N7O17P3)
* NADP+ (C00006, C21H29N7O17P3)
* Oxygen (C00007, O2)
* H+ (C00080, H)
* 3,4-Dihydroxy-L-phenylalanine (C00355, C9H11NO4)
* 2-Carboxy-2,3-dihydro-5,6-dihydroxyindole (C05604, C9H9NO4)

[Pathways]
* Betalain biosynthesis (map00965)
* Metabolic pathways (map01100)
* Biosynthesis of secondary metabolites (map01110)

[Modules]
* Betacyanin biosynthesis, L-tyrosine => amaranthin (M00961)

[Enzymes]
* (EC 1.14.-.-)

[Orthologs]
* tyrosine hydroxylase / L-DOPA oxygenase (CYP76AD1, K26037)

[Comment]
* L-DOPA oxygenase

[References]
* Lichman BR. The scaffold-forming steps of plant alkaloid biosynthesis. Nat Prod Rep 38:103-129 (2021) PMID:32745157
